SynGO synapse annotation of Gad2
Organism: Rattus norvegicus
Type: Gene Ontology causal activity model
Rationale: Abstract: "We have used a retroviral cDNA expression system to drive the expression of the different forms of glutamic acid decarboxylase (GAD65, GAD67, or both). Individual clones of engineered Rat-1 cells make the appropriate GAD mRNAs and GAD polypeptides, show GAD enzymatic activity, and make GABA." Note: - GAD's glutamate decarboxylase activity converts L-Glutamate into 4-aminobutanoate (GABA). - The neurotransmitter role of GABA in the CNS is well established. - This activity is not shown in vivo in any known publications known at the time of this writing.. Experimental description: - Overexpressed GAD1; GAD67 is of rat species.

Annotated activities:
1. activity of Gad2 [cell-based assay, enzymatic activity assay, over expression analysis: PMID 8336154]
   part of: obsolete neurotransmitter biosynthetic process [PMID 8336154]

Gene products: Gad2